# CDGSH iron-sulfur domain-containing protein 2
KEGG ortholog K23882
Symbol: CISD2

[Diseases]
  Wolfram syndrome (H00854)

[Functional classification]
  KEGG Orthology (KO) > Brite Hierarchies > Protein families: genetic information processing > Membrane trafficking
  Membrane trafficking > Autophagy > Other autophagy associated proteins > Others

[Genes in model organisms]
  Homo sapiens (human): CISD2
  Mus musculus (house mouse): Cisd2
  Drosophila melanogaster (fruit fly): Cisd2
  Caenorhabditis elegans (nematode): cisd-1
  Arabidopsis thaliana (thale cress): NEET
  Rattus norvegicus (rat): Cisd2
  Danio rerio (zebrafish): cisd2

[References]
  Amr S et al. A homozygous mutation in a novel zinc-finger protein, ERIS, is responsible for Wolfram syndrome 2. Am J Hum Genet 81:673-83 (2007) doi:10.1086/520961
